Organism: Escherichia coli K-12 MG1655
EC: 2.8.1.10
Location: Cytoplasm
General function: Involved in catalytic activity
Specific function: Catalyzes the rearrangement of 1-deoxy-D-xylulose 5- phosphate (DXP) to produce the thiazole phosphate moiety of thiamine. Sulfur is provided by the thiocarboxylate moiety of the carrier protein ThiS. In vitro, sulfur can be provided by H(2)S

Reactions:
C15815 + L-Tyrosine + Iminoglycine <=> 4-Methyl-5-(2-phosphoethyl)-thiazole
1-Deoxy-D-xylulose 5-phosphate + Dehydroglycine + a thiocarboxy-[ThiS-Protein] => 2-((2R,5Z)-2-Carboxy-4-methylthiazol-5(2H)-ylidene)ethyl phosphate + a ThiS sulfur-carrier protein + 2 Water
1-Deoxy-D-xylulose 5-phosphate + 2-iminoacetate + thiocarboxy-adenylate-[sulfur-carrier protein ThiS] => 2-((2R,5Z)-2-Carboxy-4-methylthiazol-5(2H)-ylidene)ethyl phosphate + [sulfur-carrier protein ThiS] + 2 Water

Metabolites:
1-Deoxy-D-xylulose 5-phosphate; 2-((2R,5Z)-2-Carboxy-4-methylthiazol-5(2H)-ylidene)ethyl phosphate; 2-iminoacetate; 2-[(2R,5Z)-2-Carboxy-4-methylthiazol-5(2H)-ylidene]ethyl phosphate; 4-Methyl-5-(2-phosphoethyl)-thiazole; 5'-Deoxyadenosine; Dehydroglycine; Hydrogen ion; L-Methionine; L-Tyrosine; NADP; NADPH; p-Cresol; S-Adenosylmethionine; Water

Gene Ontology:
Function: catalytic activity
Process: cellular aromatic compound metabolic process; cellular metabolic process; metabolic process; thiamin and derivative metabolic process; thiamin biosynthetic process; thiamin metabolic process

References:
PMID 8265357, PMID 9278503, PMID 16738553, PMID 10082377, PMID 12650933, PMID 8432721

Protein: Thiazole synthase (thiG, b3991, UniProt P30139)